A mathematical model (Arabidopsis)

Compartments: cytoplasm (size 1) GO:0005737; nucleus (size 1) GO:0005634

Species
- cLc: in cytoplasm; initial 0.0659; UniProt O81713 LHY
- cLm: in nucleus; initial 0.1951; CHEBI:33699; KEGG C00046
- cLn: in nucleus; initial 0.3952; UniProt O81713 LHY
- cP7c: in cytoplasm; initial 0.0861; UniProt Q93WK5 APRR7
- cP7m: in nucleus; initial 0.0772; CHEBI:33699; KEGG C00046
- cP7n: in nucleus; initial 2.7182; UniProt Q93WK5 APRR7
- cP9c: in cytoplasm; initial 0.0077; UniProt Q8L500 APRR9
- cP9m: in nucleus; initial 0.0011; CHEBI:33699; KEGG C00046
- cP9n: in nucleus; initial 0.0073; UniProt Q8L500 APRR9
- cPn: in nucleus; initial 0
- cTc: in cytoplasm; initial 0.7852; UniProt Q9LKL2 APRR1; InterPro IPR010402
- cTm: in nucleus; initial 0.1234; CHEBI:33699; KEGG C00046
- cTn: in nucleus; initial 4.5209; UniProt Q9LKL2 APRR1; InterPro IPR010402
- cXc: in cytoplasm; initial 2.5615
- cXm: in nucleus; initial 1.6104; CHEBI:33699; KEGG C00046
- cXn: in nucleus; initial 14.5474; GO:0005667
- cYc: in cytoplasm; initial 7.6795
- cYm: in nucleus; initial 1.1149; CHEBI:33699; KEGG C00046
- cYn: in nucleus; initial 9.7016; GO:0005667

Reactions
1. Light dependent cLm production: (nothing) => cLm
   modifier: cPn (raises the rate)
   rate = nucleus * ld * q1 * cPn
   GO:0006351, GO:0009642
2. Light independent cLm production: (nothing) => cLm
   modifiers: cXn (raises the rate), cP7n (lowers the rate), cP9n (lowers the rate)
   rate = nucleus * n1 * cXn^a / (g1^a + cXn^a) * g7^h / (g7^h + cP7n^h) * g8^i / (g8^i + cP9n^i)
   GO:0006351
3. cLm degradation: cLm => (nothing)
   rate = nucleus * m1 * cLm / (k1 + cLm)
   GO:0006402
4. cLc synthesis: (nothing) => cLc
   modifier: cLm (raises the rate)
   rate = cytoplasm * p1 * cLm
   GO:0006412
5. cLc transport to nucleus: cLc => cLn
   rate = cytoplasm * r1 * cLc
   GO:0000060
6. cLn transport to cytoplasm: cLn => cLc
   rate = nucleus * r2 * cLn
   GO:0065002
7. cLc degradation: cLc => (nothing)
   rate = cytoplasm * m2 * cLc / (k2 + cLc)
   GO:0044257
8. cLn degradation: cLn => (nothing)
   rate = nucleus * m3 * cLn / (k3 + cLn)
   GO:0044257
9. cTm transcription: (nothing) => cTm
   modifiers: cYn (raises the rate), cLn (lowers the rate)
   rate = nucleus * n2 * cYn^b / (g2^b + cYn^b) * g3^c / (g3^c + cLn^c)
   GO:0006351
10. cTm degradation: cTm => (nothing)
   rate = nucleus * m4 * cTm / (k4 + cTm)
   GO:0006402
11. cTc synthesis: (nothing) => cTc
   modifier: cTm (raises the rate)
   rate = cytoplasm * p2 * cTm
   GO:0006412
12. cTc transport to nucleus: cTc => cTn
   rate = cytoplasm * r3 * cTc
   GO:0000060
13. cTn transport to cytoplasm: cTn => cTc
   rate = nucleus * r4 * cTn
   GO:0065002
14. cTc degradation: cTc => (nothing)
   rate = cytoplasm * ((lmax - ld) * m5 + m6) * cTc / (k5 + cTc)
   GO:0044257
15. cTn degradation: cTn => (nothing)
   rate = nucleus * ((lmax - ld) * m7 + m8) * cTn / (k6 + cTn)
   GO:0044257
16. Species X transcription: (nothing) => cXm
   modifier: cTn (raises the rate)
   rate = nucleus * n3 * cTn^d / (g4^d + cTn^d)
   GO:0006351
17. Species X degradation: cXm => (nothing)
   rate = nucleus * m9 * cXm / (k7 + cXm)
   GO:0006402
18. cXc synthesis: (nothing) => cXc
   modifier: cXm (raises the rate)
   rate = cytoplasm * p3 * cXm
   GO:0006412
19. cXc transport to nucleus: cXc => cXn
   rate = cytoplasm * r5 * cXc
   GO:0000060
20. cXn transport to cytoplasm: cXn => cXc
   rate = nucleus * r6 * cXn
   GO:0065002
21. cXc degradation: cXc => (nothing)
   rate = cytoplasm * m10 * cXc / (k8 + cXc)
   GO:0044257
22. cXn degradation: cXn => (nothing)
   rate = nucleus * m11 * cXn / (k9 + cXn)
   GO:0044257
23. Species Y transcription: (nothing) => cYm
   modifiers: cTn (lowers the rate), cLn (lowers the rate), cPn
   rate = nucleus * (ld * n4 + n5) * g5^e / (g5^e + cTn^e) * g6^f / (g6^f + cLn^f)
   GO:0006351, GO:0009642
24. cYm degradation: cYm => (nothing)
   rate = nucleus * m12 * cYm / (k10 + cYm)
   GO:0006402
25. cYc synthesis: (nothing) => cYc
   modifier: cYm (raises the rate)
   rate = cytoplasm * p4 * cYm
   GO:0006412
26. cYc transport to nucleus: cYc => cYn
   rate = cytoplasm * r7 * cYc
   GO:0000060
27. cYn transport to cytoplasm: cYn => cYc
   rate = nucleus * r8 * cYn
   GO:0065002
28. cYc degradation: cYc => (nothing)
   rate = cytoplasm * m13 * cYc / (k11 + cYc)
   GO:0044257
29. cYn degradation: cYn => (nothing)
   rate = nucleus * m14 * cYn / (k12 + cYn)
   GO:0044257
30. cPn synthesis: (nothing) => cPn
   rate = nucleus * (lmax - ld) * p5
   GO:0009642, GO:0006412
31. cPn degradation: cPn => (nothing)
   rate = nucleus * m15 * cPn / (k13 + cPn)
   GO:0044257
32. cPn light dependent degradation: cPn => (nothing)
   rate = nucleus * q3 * ld * cPn
   GO:0045732, GO:0009642
33. cP7m transcription: (nothing) => cP7m
   modifier: cLn (raises the rate)
   rate = nucleus * n6 * cLn^j / (g9^j + cLn^j)
   GO:0006351
34. cP7m degradation: cP7m => (nothing)
   rate = nucleus * m16 * cP7m / (k14 + cP7m)
   GO:0006402
35. cP7c synthesis: (nothing) => cP7c
   modifier: cP7m (raises the rate)
   rate = cytoplasm * p6 * cP7m
   GO:0006412
36. cP7c transport to nucleus: cP7c => cP7n
   rate = cytoplasm * r9 * cP7c
   GO:0000060
37. cP7n transport to cytoplasm: cP7n => cP7c
   rate = nucleus * r10 * cP7n
   GO:0065002
38. cP7c degradation: cP7c => (nothing)
   rate = cytoplasm * m17 * cP7c / (k15 + cP7c)
   GO:0044257
39. cP7n degradation: cP7n => (nothing)
   rate = nucleus * m18 * cP7n / (k16 + cP7n)
   GO:0044257
40. cP9m transcription: (nothing) => cP9m
   modifiers: cPn (raises the rate), cLn (raises the rate)
   rate = nucleus * (ld * q4 * cPn + n7 * ld + n8) * cLn^k / (g10^k + cLn^k)
   GO:0006351
41. cP9m degradation: cP9m => (nothing)
   rate = nucleus * m19 * cP9m / (k17 + cP9m)
   GO:0006402
42. cP9c synthesis: (nothing) => cP9c
   modifier: cP9m (raises the rate)
   rate = cytoplasm * p7 * cP9m
   GO:0006412
43. cP9c transport to nucleus: cP9c => cP9n
   rate = cytoplasm * r11 * cP9c
   GO:0000060
44. cP9n transport to cytoplasm: cP9n => cP9c
   rate = nucleus * r12 * cP9n
   GO:0065002
45. cP9c degradation: cP9c => (nothing)
   rate = cytoplasm * m20 * cP9c / (k18 + cP9c)
   GO:0044257
46. cP9n degradation: cP9n => (nothing)
   rate = nucleus * m21 * cP9n / (k19 + cP9n)
   GO:0044257

Parameters
q1 = 13.4334 Hour inv; n1 = 3.2016 nM per hour; g1 = 9.041 nM; m1 = 6.8248 nM per hour; k1 = 13.0594 nM; p1 = 0.6926 Hour inv; r1 = 25.6818 Hour inv; r2 = 3.9781 Hour inv; m2 = 9.4099 nM per hour; k2 = 30.5639 nM; m3 = 13.7795 nM per hour; k3 = 33.514 nM
n2 = 11.6086 nM per hour; g2 = 16.6598 nM; g3 = 13.4112 nM; m4 = 12.1232 nM per hour; k4 = 1.3722 nM; p2 = 0.5403 Hour inv; p3 = 6.9124 Hour inv; r5 = 29.4607 Hour inv; r6 = 4.5034 Hour inv; m10 = 8.5523 nM per hour; k8 = 12.528 nM; m11 = 23.5996 nM per hour
k9 = 15.0626 nM; n4 = 1.7832 nM per hour; n5 = 7.4615 nM per hour; g5 = 1.5987 nM; g6 = 16.489 nM; m12 = 5.9504 nM per hour; k10 = 11.5688 nM; r3 = 51.1965 Hour inv; r4 = 8.9147 Hour inv; m5 = 7.2129 nM per hour; m6 = 9.5754 nM per hour; k5 = 34.2078 nM
m7 = 1.1032 nM per hour; m8 = 2.2006 nM per hour; k6 = 56.7596 nM; n3 = 2.4751 nM per hour; g4 = 20.5277 nM; m9 = 4.2193 nM per hour; k7 = 14.9114 nM; p4 = 6.0042 Hour inv; r7 = 35.7842 Hour inv; r8 = 27.9229 Hour inv; m13 = 7.5959 nM per hour; k11 = 26.9638 nM
m14 = 8.1796 nM per hour; k12 = 21.8348 nM; p5 = 0.5 nM per hour; k13 = 1.2 nM; q3 = 1 Hour inv; m15 = 1.2 nM per hour; g7 = 0.2778 nM; g8 = 0.9187 nM; n6 = 11.0924 nM per hour; g9 = 20.3795 nM; m16 = 9.3186 nM per hour; k14 = 51.261 nM
p6 = 9.8416 Hour inv; r9 = 24.5689 Hour inv; r10 = 0.5024 Hour inv; m17 = 3.6143 nM per hour; k15 = 32.939 nM; m18 = 6.7455 nM per hour; k16 = 24.451 nM; n7 = 0.1031 nM per hour; g10 = 5.8418 nM; m19 = 1.9234 nM per hour; k17 = 9.8065 nM; p7 = 1.5323 Hour inv
r11 = 25.7542 Hour inv; r12 = 27.2451 Hour inv; m20 = 3.7484 nM per hour; k18 = 25.9739 nM; m21 = 0.0193 nM per hour; k19 = 21.6441 nM; q4 = 6.274 Hour inv; n8 = 3.5262 nM; a = 1.2497; b = 4.2126; c = 1.4509; d = 1.3058
e = 2.4146; f = 2.1349; h = 1.4176; i = 2.0074; j = 1.7615; k = 3.8877; ld = 1; lmax = 1; Day_in_hours = 24 hour

Events
- event_0000001: when Day_in_hours - time <= 0, set Day_in_hours = Day_in_hours + 24, ld = 1
- event_0000002: when Day_in_hours - time <= 16 and Day_in_hours - time > 0, set ld = 0

This is Zeilinger2006_PRR7-PRR9light-Yprime (BioModels BIOMD0000000097).

Organism: Arabidopsis
Publication: PMID 17102803
Annotated as: KEGG ath04710, GO:0007623

The model reproduces the time profile of TOC1 and Y mRNA for a 8:16 cycle as depicted in Fig7A and 7B. A simple algorithm in the event section accomplishes the 8 hour light and 16 hour dark cycle. The model was successfully tested on MathSBML